Protein: SOX2 (SRY-box transcription factor 2)
Organism: Homo sapiens
Source: PhosphoSitePlus regulatory sites
Protein type: Cell development/differentiation; DNA-binding; Transcription factor
UniProt: P48431

Modified sites with a known effect (14):
- K42 methylation: KNSPDRVkRPMNAFM | function: protein degradation; ubiquitination | process: cell growth, inhibited | PMID 29358331; 30089852
- K42 monomethylation: KNSPDRVkRPMNAFM | function: molecular association, regulation | protein binding: PHF20L1 (induced) | PMID 29358331
- K73 acetylation: MHNSEISkRLGAEWK | domain HMG_box | function: protein degradation; intracellular localization | protein binding: HDAC4 (induced) | note: CBP/p300-mediated accetylation induces with nuclear export and degradation. Binding occurs with HDAC4 through  K73 site | PMID 38473392
- K115 ubiquitylation: YKYRPRRkTKTLMKK | function: protein degradation | note: AKT1 phosphorylation at T116 blocks UBR5-induced ubiquitination at K115 of SOX2 | PMID 30894683
- T116 phosphorylation: KYRPRRKtKTLMKKD | domain SOXp | function: protein degradation; protein stabilization | protein binding: UBR5 (disrupted) | note: AKT1 phosphorylation at T116 blocks UBR5-induced ubiquitination at K115 of SOX2; AKT protects SOX2 from UBR5, TRIM3,  and CUL9-mediated degradation | PMID 30894683
- K117 monomethylation: YRPRRKTkTLMKKDK | function: molecular association, regulation | protein binding: PHF20L1 (induced) | PMID 29358331
- K117 methylation: YRPRRKTkTLMKKDK | function: protein degradation | process: cell growth, inhibited | PMID 29358331
- K245 sumoylation: GSMGSVVkSEASSSP | process: transcription, inhibited | PMID 23515309
- S246 O-GlcNAc: SMGSVVKsEASSSPP | function: protein stabilization | note: stability of Sox2 during CRC progression, role of O-GlcNAcylation in Sox2 stability | PMID 38473392
- S249 phosphorylation: SVVKSEAsSSPPVVT | function: molecular association, regulation | process: cell cycle regulation; cell differentiation, induced | protein binding: Oct4 (induced) | other binding: RNA (induced) | PMID 34497381
- S250 phosphorylation: VVKSEASsSPPVVTS | function: molecular association, regulation | process: cell cycle regulation; cell differentiation, induced | protein binding: Oct4 (induced) | other binding: RNA (induced) | PMID 34497381
- S251 phosphorylation: VKSEASSsPPVVTSS | function: protein stabilization; molecular association, regulation; ubiquitination | process: cell differentiation, inhibited; carcinogenesis, induced; cell growth, induced; apoptosis, inhibited | protein binding: WWP2 (disrupted); CUL4A (disrupted) | note: inhibits ubiquitination | PMID 34193614; 37349645
- T256 phosphorylation: SSSPPVVtSSSHSRA | function: phosphorylation | note: primes phosphorylation at S251 | PMID 37349645
- Y277 phosphorylation: LRDMISMyLPGAEVP | function: protein stabilization; molecular association, regulation | process: carcinogenesis, induced; autophagy, induced | protein binding: SQSTM1 (disrupted) | note: decrease ubiquitination and subsequent autophagic degradation | PMID 31823521
